Curated chemical-gene interactions, Comparative Toxicogenomics Database
Organism: Spodoptera litura

Effects on cell and tissue processes:
- [[[Chlorpyrifos results in decreased response to insecticide] which results in decreased susceptibility to Chlorpyrifos] which results in increased lipid oxidation] which results in increased abundance of the compound, in Tissues (PMID 25641855)

Compound: Malondialdehyde (MeSH D008315)
